Text mining of the figure suggests these Homo sapiens genes: BDNF, ARC, MAP2

Caption: The regulation of molecules in the NMDAR signaling pathway on learning and memory. The release of presynaptic glutamate can activate postsynaptic NMDAR, leading to the removal of magnesium ions and the influx of calcium. The calcium could bind to the calmodulin to activate the calmodulin-dependent PKA and PKC, which are the basis for the activation of MAPK. Furthermore, the activated MAPK can be transported into the nucleus and activate CREB, resulting the expression of downstream genes, such as tPA and BDNF, among others. Finally, the new synthetic substances can cause the growth of original synapses and the formation of new synapses, which are the basis for synaptic plasticity and learning and memory
Paper: Basic roles of key molecules connected with NMDAR signaling pathway on regulating learning and memory and synaptic plasticity. Hui Wang, et al. Mil Med Res. 2016;3(1):26. PMC5006437, F1
Pathway figure: Regulation of molecules in the NMDAR signaling pathway on learning and memory
